DRUG RESISTANCE
Organism: Homo sapiens
Source: DGIdb, category

Members (134):
ABCB1, ABCC10, ABCC3, ABL1, ACTL6A, AKT1, AKT3, ALCAM, ALK, AR, AREG, ASNS, ASS1, ATM, ATXN1L, AURKA, B2M, BAP1, BCL2, BCL2L11, BIRC5, BIRC7, BRAF, BRCA1, BTK, CCND1, CCNE1, CD19, CD274, CD44, CDK4, CDK6, CDKN1A, CDKN1B, CDKN2A, CFLAR, CIC, CRBN, CREBBP, CRKL, CTNNB1, CXCR4, DDX43, DKK1, DNMT1, EGF, EGFR, ERBB2, ERBB3, ERBB4
ERCC2, ESR1, ETV1, ETV4, ETV5, FGF2, FGFR1, FGFR3, FGFR4, FLT3, FOXC2, FOXF1, GAS6, GNAQ, GNAS, HAVCR2, HDAC9, HLA-C, HMOX1, HRAS, IL6, JAK1, JAK2, KIT, KMT2C, KRAS, LGR5, LRP1B, MAP2K1, MAP2K2, MAPK1, MET, MITF, MMP9, MS4A1, MTOR, MYCN, NF1, NF2, NRAS, NRG1, NT5C2, NTRK1, NTRK3, PARP1, PBK, PDGFRA, PIK3CA, PIK3R2, PIM1
PML, PREX2, PRPS1, PTEN, RAC1, RB1, RET, RHEB, ROS1, RUNX1, SGK1, SMAD4, SMO, SOX10, STAG2, STAG3, STAT1, STAT5B, STK11, STMN1, SUFU, SYK, TERT, TF, TNC, TOP2A, TP53, TYMS, UGT1A1, VEGFA, VHL, VPS37A, WT1, ZEB1